SynGO synapse annotation of Rps15a
Organism: Mus musculus
Type: Gene Ontology causal activity model
Rationale: 14/5/2018 Pim rule: NAS_CPLX_1 rationale: Polyribosomes are present in dendritic spines (PMID:12165474, electron microscopy). RS15A is a generally accepted constituent of the ribosome. No functions of RS15A are known independent from the ribosomal complex. Inference to term 'ribosome (GO:0005840)' part_of 'postsynapse (GO:0098794)' is trivial. C_ref CC: PMID:12165474 (dendritic spine head) P_inf CC: SynGO ID #3208 P_inf CC additional: - Bayes et al.(2012), PMID:23071613, TableS1, prep:psd - Distler et al.(2014), PMID:25211037, Table S1, prep:synapse Complex membership: RS15A protein is a fixed member of the 40S ribosomal subunit complex. - Shown in crystal structure (PMID:28138070, see Fig.1, name: us8) - GO annotations to 'structural constituent of ribosome' (ISO and IEA). Experimental description: "In-depth protein profiling of the postsynaptic density from mouse hippocampus using data-independent acquisition proteomics."
Gene products: Rps15a

Annotated activities:
1. activity of Rps15a [PMID 25211037]
   occurs in: ribosome (part of postsynapse) [PMID 25211037]